MNXR102760: PI4P3K 18 2 20 4

Reaction: Pail4p hs 18 2 20 4 + ATP = Pail34p hs 18 2 20 4 + ADP
Not balanced or not checked.

The same reaction in each source database:
- BiGG PI4P3K_18_2_20_4 (PI4P3K 18 2 20 4): ADP C10H12N5O10P2 + H+ + Pail34p hs 18 2 20 4[c] = ATP C10H12N5O13P3 + Pail4p hs 18 2 20 4[c]
